Phosphatidylcholine Biosynthesis PC(13D5/11D5) (SMP0030260, PW031142)

Organism: Homo sapiens
Category: Metabolite Pathway / Metabolic

Description
Phosphatidylcholines (PC) are a class of phospholipids that incorporate a phosphocholine headgroup into a diacylglycerol backbone. They are the most abundant phospholipid in eukaryotic cell membranes and has both structural and signalling roles. In eukaryotes, there exist two phosphatidylcholine biosynthesis pathways: the Kennedy pathway and the methylation pathway. The Kennedy pathway begins with the direct phosphorylation of free choline into phosphocholine followed by conversion into CDP-choline and subsequently phosphatidylcholine. It is the major synthesis route in animals. The methylation pathway involves the 3 successive methylations of phosphatidylethanolamine to form phosphatidylcholine. The first reaction of the Kennedy pathway involves the cytosol-localized enzyme choline/ethanolamine kinase catalyzing the conversion of choline into phosphocholine. Second, choline-phosphate cytidylyltransferase, localized to the endoplasmic reticulum membrane, catalyzes the conversion of phosphocholine to CDP-choline. Last, choline/ethanolaminephosphotransferase catalyzes phosphatidylcholine biosynthesis from CDP-choline. It requires either magnesium or manganese ions as cofactors. A parallel Kennedy pathway forms phosphatidylethanolamine from ethanolamine - the only difference being a different enzyme, ethanolamine-phosphate cytidylyltransferase, catalyzing the second step. Phosphatidylethanolamine is also synthesized from phosphatidylserine in the mitochondrial membrane by phosphatidylserine decarboxylase. Phosphatidylethanolamine funnels into the methylation pathway in which phosphatidylethanolamine N-methyltransferase (PEMT) then catalyzes three sequential N-methylation steps to convert phosphatidylethanolamine to phosphatidylcholine. PEMT uses S-adenosyl-L-methionine as a methyl donor.

Steps
1. PS(13D5/11D5) => PE(13D5/11D5) + Carbon dioxide; catalyst: Phosphatidylserine decarboxylase proenzyme (PISD)
2. PE(13D5/11D5) + S-Adenosylmethionine => S-Adenosylhomocysteine + PE-NMe(13D5/11D5); catalyst: Phosphatidylethanolamine N-methyltransferase (PEMT)
3. S-Adenosylmethionine + PE-NMe(13D5/11D5) => S-Adenosylhomocysteine + PE-NMe2(13D5/11D5); catalyst: Phosphatidylethanolamine N-methyltransferase (PEMT); EC 2.1.1.71
4. PE-NMe2(13D5/11D5) + S-Adenosylmethionine => S-Adenosylhomocysteine + PC(13D5/11D5); catalyst: Phosphatidylethanolamine N-methyltransferase (PEMT); EC 2.1.1.71
5. Ethanolamine + Adenosine triphosphate => Adenosine diphosphate + Hydrogen Ion + O-Phosphoethanolamine; catalyst: Choline kinase alpha (CHKA); EC 2.7.1.82
6. Cytidine triphosphate + O-Phosphoethanolamine => CDP-Ethanolamine + Pyrophosphate; catalyst: Ethanolamine-phosphate cytidylyltransferase (PCYT2); EC 2.7.7.14
7. CDP-Ethanolamine + DG(13D5/11D5/0:0) => Cytidine monophosphate + PE(13D5/11D5); catalyst: Choline/ethanolaminephosphotransferase 1 (CEPT1)
8. Choline + Adenosine triphosphate => Adenosine diphosphate + Phosphorylcholine; catalyst: Choline kinase alpha (CHKA)
9. Cytidine triphosphate + Phosphorylcholine => CDP-Choline + Pyrophosphate; catalyst: Choline-phosphate cytidylyltransferase A (PCYT1A); EC 2.7.7.15
10. DG(13D5/11D5/0:0) + CDP-Choline => Cytidine monophosphate + Hydrogen Ion + PC(13D5/11D5); catalyst: Choline/ethanolaminephosphotransferase 1 (CEPT1)

Proteins
Phosphatidylethanolamine N-methyltransferase (PEMT, Q9UBM1); Phosphatidylserine decarboxylase proenzyme (PISD, Q9UG56); Ethanolamine-phosphate cytidylyltransferase (PCYT2, Q99447); Choline/ethanolaminephosphotransferase 1 (CEPT1, Q9Y6K0); Choline kinase alpha (CHKA, P35790); Choline-phosphate cytidylyltransferase A (PCYT1A, P49585)

Metabolites
Adenosine diphosphate; Adenosine triphosphate; CDP-Choline; CDP-Ethanolamine; Carbon dioxide; Choline; Cytidine monophosphate; Cytidine triphosphate; DG(13D5/11D5/0:0); Ethanolamine; Hydrogen Ion; O-Phosphoethanolamine; PC(13D5/11D5); PE(13D5/11D5); PE-NMe(13D5/11D5); PE-NMe2(13D5/11D5); PS(13D5/11D5); Phosphorylcholine; Pyrophosphate; S-Adenosylhomocysteine; S-Adenosylmethionine

References
PMID 19915674, PMID 22791820, PMID 10893425, PMID 24387990, PMID 24387991, PMID 7918629, PMID 9083101, PMID 14702039